Subunit: HTT
Organism: Homo sapiens

Complexes listed under this subunit:
1. HTT x3 [PDB; PDB:3lrh, PDB:4fec, PDB:3iov, PDB:6n8c, PDB:3iot, PDB:3iou, PDB:8r2o, PDB:4fe8]
2. F8A1, HTT [PDB, hu.MAP3; PDB:8w15, PDB:6x9o, PDB:8vlx, PDB:8sah, PDB:7dxk, PDB:7dxj, PDB:6ez8]